Acat1, acetyl-Coenzyme A acetyltransferase 1 (Mus musculus)

Lipid-related gene in the LIPID MAPS Proteome Database (LMP002157). Gene ID 110446. UniProt Q8QZT1.

Synonyms: 6330585C21Rik; Acat
Alternate names: acetyl-CoA acetyltransferase, mitochondrial; acetoacetyl-CoA thiolase
Map Location: 9 C-D 9 29.12 cM
EC Number: 2.3.1.9
Catalytic Activity: 2 acetyl-CoA = CoA + acetoacetyl-CoA. {ECO:0000255 PROSITE-ProRule:PRU10020}.
Enzyme Regulation: Activated by potassium ions, but not sodium ions. {ECO:0000250}.
Function: Plays a major role in ketone body metabolism. {ECO:0000250}.
Ptm: Succinylation at Lys-265, adjacent to a coenzyme A binding site. Desuccinylated by SIRT5. {ECO:0000269 PubMed:23806337}.
Similarity: Belongs to the thiolase family. {ECO:0000305}.
Subcellular Location: Mitochondrion {ECO:0000250}.
Subunit: Homotetramer. {ECO:0000250}.
KEGG pathways: Carbon metabolism; Terpenoid backbone biosynthesis
GO function: acetyl-CoA C-acetyltransferase activity (IDA); coenzyme binding (IEA); metal ion binding (IEA)
GO process: adipose tissue development (IEA); brain development (IEA); liver development (IEA); metanephric proximal convoluted tubule development (IEA); protein homooligomerization (IEA); response to hormone (IEA); response to organic cyclic compound (IEA); response to starvation (IEA)
GO component: extracellular vesicular exosome (IEA); mitochondrial inner membrane (IDA); mitochondrial matrix (IEA); mitochondrion (IDA)
Domains: Thiolase; Thiolase, C-terminal; Thiolase, N-terminal; Thiolase, active site; Thiolase, acyl-enzyme intermediate active site; Thiolase, conserved site; Thiolase-like; Thiolase-like, subgroup